A lipid-related gene of Saccharomyces cerevisiae S288c (LIPID MAPS Proteome Database).

EC Number: 3.4.22.-
Function: Proteolytically removes the C-terminal three residues of farnesylated a-factor mating pheromone and of RAS. {ECO:0000269 PubMed:9065405}.
Similarity: Belongs to the peptidase U48 family. {ECO:0000305}.
Subcellular Location: Endoplasmic reticulum membrane {ECO:0000269 PubMed:9736709}; Multi-pass membrane protein {ECO:0000269 PubMed:9736709}.
KEGG pathways: Terpenoid backbone biosynthesis
GO function: metalloendopeptidase activity (IDA)
GO process: CAAX-box protein processing (IMP); peptide pheromone maturation (IMP); protein processing (IDA); proteolysis (IDA); response to pheromone (IEA)
GO component: integral component of endoplasmic reticulum membrane (IDA)
Domains: CAAX amino terminal protease

This is RCE1, Rce1p (Saccharomyces cerevisiae S288c).